papla-GEM: Reactions with no subsystem (part 1 of 8)
Organism: Papiliotrema laurentii
1432 reactions and 325 genes.

- UDP-D-glucose [cytoplasm] → (1->6)-beta-D-glucan [cell envelope] + H+ [cytoplasm] + UDP [cytoplasm]. 1,6-beta-glucan synthase, encoded by PAPLA_02531 or PAPLA_02872 or PAPLA_02895.
- 0.094813 (1->3)-beta-D-glucan [cell envelope] + 0.094813 (1->6)-beta-D-glucan [cell envelope] + 0.52668 glycogen [cytoplasm] + 0.065908 mannan [cytoplasm] + 0.2281 trehalose [cytoplasm] → carbohydrate [cytoplasm]. carbohydrate pseudoreaction, no gene assigned.
- 176.6 ATP + 176.6 H2O + lipid + 0.00099 riboflavin + 0.02 sulphate + 1e-06 heme a + protein + carbohydrate + RNA + DNA → 176.6 ADP + biomass + 176.6 H+ + 176.6 phosphate in the cytoplasm. biomass pseudoreaction, no gene assigned.
- 3-hexaprenyl-4-hydroxybenzoic acid + 0.5 oxygen → 3-hexaprenyl-4,5-dihydroxybenzoic acid in the cytoplasm. 3-hexaprenyl-4,5-dihydroxybenzoate hydroxylase, encoded by PAPLA_04807.
- 3-hexaprenyl-4,5-dihydroxybenzoic acid [cytoplasm] ⇌ 3-hexaprenyl-4,5-dihydroxybenzoic acid [mitochondrion]. 3-hexaprenyl-4,5-dihydroxybenzoate transport, no gene assigned.
- 4-diphospho-1D-myo-inositol pentakisphosphate + H2O ⇌ 2 H+ + myo-inositol hexakisphosphate + phosphate in the cytoplasm. 4PP-IP5 depyrophosphorylation to IP6 (EC 2.7.4.21, 2.7.4.24, 3.6.1.52, 3.6.1.60), encoded by PAPLA_00179.
- 6-diphospho-1D-myo-inositol pentakisphosphate + H2O ⇌ 2 H+ + myo-inositol hexakisphosphate + phosphate in the cytoplasm. 6PP-IP5 depyrophosphorylation to IP6 (EC 2.7.4.21, 2.7.4.24, 3.6.1.52, 3.6.1.60), encoded by PAPLA_00179.
- myo-inositol hexakisphosphate [cytoplasm] ⇌ myo-inositol hexakisphosphate [nucleus]. inositol hexakisphosphate transport, no gene assigned.
- S-methyl-5-thio-D-ribulose 1-phosphate → 5-(methylsulfanyl)-2,3-dioxopentyl phosphate + H2O in the cytoplasm. 5-methylthio-5-deoxy-D-ribulose 1-phosphate dehydratase, encoded by PAPLA_00502.
- 5-diphospho-1D-myo-inositol pentakisphosphate + 2 H+ + phosphate ⇌ 4,5-bis(diphospho)-1D-myo-inositol tetrakisphosphate + H2O in the cytoplasm. 5PP-IP5 pyrophosphorylation to 4,5-PP2-IP4 (EC 2.7.4.21, 2.7.4.24), encoded by PAPLA_00179.
- 5-diphospho-1D-myo-inositol pentakisphosphate + 2 H+ + phosphate ⇌ 5,6-bis(diphospho)-1D-myo-inositol tetrakisphosphate + H2O in the cytoplasm. 5PP-IP5 pyrophosphorylation to 5,6-PP2-IP4 (EC 2.7.4.21, 2.7.4.24), encoded by PAPLA_00179.
- 5,6-bis(diphospho)-1D-myo-inositol tetrakisphosphate + 3 H2O → 6 H+ + myo-inositol 1,3,4,5,6-pentakisphosphate + 3 phosphate in the cytoplasm. diphosphoinositol-1,3,4,6-tetrakisphosphate diphosphohydrolase (EC 3.6.1.52, 3.6.1.60), no gene assigned.
- myo-inositol 1,3,4,5,6-pentakisphosphate [cytoplasm] ⇌ myo-inositol 1,3,4,5,6-pentakisphosphate [nucleus]. 1D-myo-inositol 1,3,4,5,6-pentakisphosphate diffusion, no gene assigned.
- 7,8-dihydroneopterin 3'-phosphate + H2O → 7,8-dihydroneopterin + phosphate in the cytoplasm. dihydroneopterin monophosphate dephosphorylase (EC 3.6.-.-), encoded by PAPLA_02354.
- 7,8-dihydroneopterin [cytoplasm] ⇌ 7,8-dihydroneopterin [mitochondrion]. dhnpt transport, no gene assigned.
- ethyl acetate + H2O → acetate + ethanol + H+ in the cytoplasm. ethyl acetate-hydrolyzing esterase (EC 3.1.-.-), encoded by PAPLA_01842.
- acetate [cytoplasm] ⇌ acetate [nucleus]. acetate transport, no gene assigned.
- acetate [cytoplasm] ⇌ acetate [extracellular]. acetate transport, no gene assigned.
- ethanol [cytoplasm] ⇌ ethanol [extracellular]. ethanol transport, no gene assigned.
- ethanol [cytoplasm] ⇌ ethanol [mitochondrion]. ethanol transport, mitochondrial, no gene assigned.
- heme o + NADH + oxygen → H2O + heme a + NAD in the mitochondrion. heme O monooxygenase (EC 1.18.1.6), encoded by PAPLA_05552.
- heme a [mitochondrion] ⇌ heme a [cytoplasm]. heme a transport, no gene assigned.
- H2O + isoamyl acetate → acetate + H+ + isoamylol in the cytoplasm. isoamyl acetate-hydrolyzing esterase (EC 3.1.-.-), encoded by PAPLA_01842.
- isoamylol [cytoplasm] ⇌ isoamylol [extracellular]. isoamyl alcohol transport, no gene assigned.
- isoamylol [cytoplasm] ⇌ isoamylol [mitochondrion]. isoamyl alcohol transport, no gene assigned.
- H2O + isobutyl acetate → acetate + H+ + isobutanol in the cytoplasm. isobutyl acetate-hydrolyzing esterase (EC 3.1.-.-), encoded by PAPLA_01842.
- isobutanol [cytoplasm] ⇌ isobutanol [extracellular]. isobutyl alcohol transport, no gene assigned.
- isobutanol [cytoplasm] ⇌ isobutanol [mitochondrion]. isobutyl alcohol transport, no gene assigned.
- H2O + L-asparagine → ammonium + L-aspartate in the extracellular. L-asparaginase (EC 3.5.1.1), encoded by PAPLA_03531.
- H+ [extracellular] + L-aspartate [extracellular] ⇌ H+ [cytoplasm] + L-aspartate [cytoplasm]. L-aspartate transport, encoded by PAPLA_01080 or PAPLA_01390 or PAPLA_01763 or PAPLA_01769 or PAPLA_02034 or PAPLA_02843 or PAPLA_02910 or PAPLA_04133 or PAPLA_04196 or PAPLA_04673 or PAPLA_04715 or PAPLA_05196 or PAPLA_05696.
- L-aspartate [cytoplasm] + L-glutamate [peroxisome] ⇌ L-aspartate [peroxisome] + L-glutamate [cytoplasm]. aspartate-glutamate transporter, no gene assigned.
- 4-methylthio-2-oxobutanoate + L-glutamate → 2-oxoglutarate + L-methionine in the cytoplasm. 2-keto-4-methylthiobutyrate transamination, encoded by PAPLA_03250.
- 2-oxoglutarate + oxygen + taurine → aminoacetaldehyde + CO2 + H+ + succinate + sulphite in the cytoplasm. taurine dioxygenase (EC 1.14.11.-), encoded by PAPLA_00018 or PAPLA_00355 or PAPLA_00800 or PAPLA_06369.
- FADH2 + fumarate ⇌ FAD + succinate in the cytoplasm. soluble fumarate reductase (EC 1.3.1.6), encoded by PAPLA_01100.
- phosphate [mitochondrion] + succinate [cytoplasm] → phosphate [cytoplasm] + succinate [mitochondrion]. succinate transport, encoded by PAPLA_01182 or PAPLA_04711 or PAPLA_05348.
- FADH2 + fumarate ⇌ FAD + succinate in the mitochondrion. fumarate reductase (EC 1.3.1.6), encoded by PAPLA_01100.
- H2O + O-succinyl-L-homoserine ⇌ 2-oxobutanoate + ammonium + H+ + succinate in the cytoplasm. O-Succinyl-L-homoserine succinate-lyase (deaminating; 2-oxobutanoate-forming) (EC 2.5.1.48), encoded by PAPLA_00550.
- 2-oxobutanoate [cytoplasm] ⇌ 2-oxobutanoate [mitochondrion]. 2-oxobutanoate transporter, no gene assigned.
- succinate [extracellular] ⇌ succinate [cytoplasm]. succinate transport, no gene assigned.
- fumarate [mitochondrion] + succinate [cytoplasm] → fumarate [cytoplasm] + succinate [mitochondrion]. succinate-fumarate transport, encoded by PAPLA_04932.
- fumarate [extracellular] ⇌ fumarate [cytoplasm]. formate transport, no gene assigned.
- sulphite [cytoplasm] → sulphite [extracellular]. sulfite transport, encoded by PAPLA_02742.
- 2-oxoadipic acid [mitochondrion] + 2-oxoglutarate [cytoplasm] ⇌ 2-oxoadipic acid [cytoplasm] + 2-oxoglutarate [mitochondrion]. 2-oxoadipate and 2-oxoglutarate transport, encoded by PAPLA_02831.
- (S)-malate [cytoplasm] + 2-oxoglutarate [mitochondrion] → (S)-malate [mitochondrion] + 2-oxoglutarate [cytoplasm]. oxoglutarate/malate exchange, encoded by PAPLA_02831.
- 2-oxoglutarate + L-alanine ⇌ L-glutamate + pyruvate in the cytoplasm. L-Alanine:2-oxoglutarate aminotransferase (EC 2.6.1.2), encoded by PAPLA_00451.
- L-aspartate [mitochondrion] + L-glutamate [cytoplasm] → L-aspartate [cytoplasm] + L-glutamate [mitochondrion]. aspartate-glutamate transporter, encoded by PAPLA_02744.
- L-glutamate [cytoplasm] → L-glutamate [mitochondrion]. L-glutamate transport, encoded by PAPLA_02744.
- H+ [extracellular] + L-glutamate [extracellular] ⇌ H+ [cytoplasm] + L-glutamate [cytoplasm]. L-glutamate transport, encoded by PAPLA_01080 or PAPLA_01390 or PAPLA_01763 or PAPLA_01769 or PAPLA_02034 or PAPLA_02843 or PAPLA_02910 or PAPLA_04133 or PAPLA_04196 or PAPLA_04673 or PAPLA_04715 or PAPLA_05196 or PAPLA_05696.
- glyceraldehyde 3-phosphate + L-glutamine + aldehydo-D-ribose 5-phosphate ⇌ H+ + 3 H2O + L-glutamate + phosphate + pyridoxal 5'-phosphate in the cytoplasm. D-ribose 5-phosphate,D-glyceraldehyde 3-phosphate pyridoxal 5-phosphate-lyase (glutamine-hydrolyzing) (EC 4.3.3.6, 3.5.1.2), encoded by PAPLA_02127.
- D-ribulose 5-phosphate + glyceraldehyde 3-phosphate + L-glutamine ⇌ H+ + 3 H2O + L-glutamate + phosphate + pyridoxal 5'-phosphate in the cytoplasm. D-ribulose 5-phosphate,D-glyceraldehyde 3-phosphate pyridoxal 5-phosphate-lyase (EC 3.5.1.2, 4.3.3.6), encoded by PAPLA_02216.
- L-glutamate [cytoplasm] ⇌ L-glutamate [nucleus]. L-glutamate transport, no gene assigned.
- H+ [extracellular] + pyruvate [extracellular] ⇌ H+ [cytoplasm] + pyruvate [cytoplasm]. pyruvate transport, encoded by PAPLA_01185 or PAPLA_05646.
- (R)-lactate [cytoplasm] + pyruvate [mitochondrion] ⇌ (R)-lactate [mitochondrion] + pyruvate [cytoplasm]. D-lactate/pyruvate antiport, no gene assigned.
- H+ [cytoplasm] + pyruvate [cytoplasm] → H+ [mitochondrion] + pyruvate [mitochondrion]. pyruvate transport, encoded by PAPLA_04356 and PAPLA_04625.
- 4-hydroxy-4-methyl-2-oxoglutarate ⇌ 2 pyruvate in the cytoplasm. 4-hydroxy-4-methyl-2-oxoglutarate pyruvate-lyase (pyruvate-forming) (EC 4.1.3.17, 4.1.1.3), encoded by PAPLA_03009.
- H2O + 2-Oxoglutaramate ⇌ 2-oxoglutarate + ammonium in the cytoplasm. Monoamide of a dicarboxylic acid amidohydrolase (EC 3.5.1.3), encoded by PAPLA_00778 or PAPLA_01082.
- 2-oxoglutarate [cytoplasm] ⇌ 2-oxoglutarate [nucleus]. 2-oxoglutarate transport, no gene assigned.
- 2-oxoglutarate [extracellular] ⇌ 2-oxoglutarate [cytoplasm]. 2-oxoglutarate transport, no gene assigned.
- 2-oxoglutarate [cytoplasm] ⇌ 2-oxoglutarate [peroxisome]. AKG transporter, peroxisome, no gene assigned.
- (S)-malate [extracellular] + 2-oxoglutarate [cytoplasm] ⇌ (S)-malate [cytoplasm] + 2-oxoglutarate [extracellular]. alpha-ketoglutarate/malate transporter, no gene assigned.
- (S)-malate [cytoplasm] + phosphate [mitochondrion] → (S)-malate [mitochondrion] + phosphate [cytoplasm]. malate transport, encoded by PAPLA_01182 or PAPLA_04711 or PAPLA_05348.
- (S)-malate [cytoplasm] + citrate [peroxisome] ⇌ (S)-malate [peroxisome] + citrate [cytoplasm]. citrate/malate antiport, no gene assigned.
- (S)-malate [peroxisome] + oxaloacetate [cytoplasm] ⇌ (S)-malate [cytoplasm] + oxaloacetate [peroxisome]. malate/oxaloacetate shuttle, no gene assigned.
- (S)-malate [extracellular] ⇌ (S)-malate [cytoplasm]. L-malate transport, no gene assigned.
- citrate [extracellular] ⇌ citrate [cytoplasm]. citrate transport, no gene assigned.
- citrate [cytoplasm] + isocitrate [peroxisome] ⇌ citrate [peroxisome] + isocitrate [cytoplasm]. citrate/isocitrate antiport, no gene assigned.
- 2-oxoglutarate [cytoplasm] + citrate [mitochondrion] ⇌ 2-oxoglutarate [mitochondrion] + citrate [cytoplasm]. AKG transporter, mitochonrial, encoded by PAPLA_03269.
- H2O + N-(4-oxoglutarate)-L-cysteinylglycine ⇌ 2-oxoglutarate + L-cysteinylglycine in the mitochondrion. Deaminated glutathione amidase (dGSH amidase) (EC 3.5.1.-) (Nitrilase homolog 1), encoded by PAPLA_00778.
- H2O + N-(4-oxoglutarate)-L-cysteinylglycine ⇌ 2-oxoglutarate + L-cysteinylglycine in the cytoplasm. Deaminated glutathione amidase (dGSH amidase) (EC 3.5.1.-) (Nitrilase homolog 1), encoded by PAPLA_00778.
- H2O + L-cysteinylglycine ⇌ L-cysteine + L-glycine in the cytoplasm. L-cysteinylglycine dipeptidase (EC 3.4.13.-), encoded by PAPLA_04279.
- H+ [extracellular] + L-cysteine [extracellular] ⇌ H+ [cytoplasm] + L-cysteine [cytoplasm]. L-cystine transport, encoded by PAPLA_01080 or PAPLA_01390 or PAPLA_01763 or PAPLA_01769 or PAPLA_02034 or PAPLA_02843 or PAPLA_02910 or PAPLA_04133 or PAPLA_04196 or PAPLA_04673 or PAPLA_04715 or PAPLA_05196 or PAPLA_05696.
- H+ [extracellular] + L-glycine [extracellular] ⇌ H+ [cytoplasm] + L-glycine [cytoplasm]. glycine transport, encoded by PAPLA_01080 or PAPLA_01390 or PAPLA_01763 or PAPLA_01769 or PAPLA_02034 or PAPLA_02843 or PAPLA_02910 or PAPLA_04133 or PAPLA_04196 or PAPLA_04673 or PAPLA_04715 or PAPLA_05196 or PAPLA_05696.
- H2O + R-S-Cysteinylglycine ⇌ L-glycine + S-Substituted L-cysteine in the cytoplasm. Cys-Gly metallodipeptidase DUG1 (EC 3.4.13.-) (Deficient in utilization of glutathione protein 1) (GSH degradosomal complex subunit DUG1), encoded by PAPLA_04279.
- H2O + Glycyl-tRNA(Ala) ⇌ L-glycine + tRNA(Ala) in the cytoplasm. D-aminoacyl-tRNA deacylase (DTD) (EC 3.1.1.96) (D-tyrosyl-tRNA(Tyr) deacylase) (Gly-tRNA(Ala) deacylase) (EC 3.1.1.-), encoded by PAPLA_03939.
- L-glycine [cytoplasm] ⇌ L-glycine [mitochondrion]. glycine transport, no gene assigned.
- L-glycine + NAD + Sulfur donor ⇌ 3 H2O + nicotinamide + ADP-5-ethyl-4-methylthiazole-2-carboxylate in the cytoplasm. Thiamine thiazole synthase (Thiazole biosynthetic enzyme), no gene assigned.
- nicotinamide [cytoplasm] ⇌ nicotinamide [nucleus]. nicotinamide diffusion, no gene assigned.
- nicotinamide + S-adenosyl-L-methionine → 1-methylnicotinamide + S-adenosyl-L-homocysteine in the cytoplasm. nicotinamide N-methyltransferase (EC 2.1.1.-), encoded by PAPLA_00307.
- S-adenosyl-L-methionine + Protein C-terminal S-farnesyl-L-cysteine ⇌ S-adenosyl-L-homocysteine + Protein C-terminal S-farnesyl-L-cysteine methyl ester in the cytoplasm. S-Adenosyl-L-methionine:protein-C-terminal-S-farnesyl-L-cysteine O-methyltransferase (EC 2.1.1.100), encoded by PAPLA_00537.
- S-adenosyl-L-homocysteine [cytoplasm] ⇌ S-adenosyl-L-homocysteine [mitochondrion]. S-adenosyl-L-homocysteine transport, no gene assigned.
- S-adenosyl-L-homocysteine [cytoplasm] ⇌ S-adenosyl-L-homocysteine [endoplasmic reticulum membrane]. S-adenosyl-L-homocysteine transport, cytoplasm-ER membrane, no gene assigned.
- H+ [extracellular] + L-methionine [extracellular] ⇌ H+ [cytoplasm] + L-methionine [cytoplasm]. L-methionine transport, encoded by PAPLA_01080 or PAPLA_01390 or PAPLA_01763 or PAPLA_01769 or PAPLA_02034 or PAPLA_02843 or PAPLA_02910 or PAPLA_04133 or PAPLA_04196 or PAPLA_04673 or PAPLA_04715 or PAPLA_05196 or PAPLA_05696.
- H2O + L-methionine + TRX1 disulphide ⇌ TRX1 + L-methionine (S)-S-oxide in the cytoplasm. L-methionine:thioredoxin-disulfide S-oxidoreductase (EC 1.8.4.11), encoded by PAPLA_06381.
- H2O + L-methionine + TRX1 disulphide ⇌ TRX1 + L-Methionine S-oxide in the cytoplasm. L-methionine:oxidized-thioredoxin S-oxidoreductase (EC 1.8.4.14), encoded by PAPLA_03212.
- TRX1 [cytoplasm] ⇌ TRX1 [peroxisome]. reduced thioredoxin transport, no gene assigned.
- hydrogen peroxide + TRX1 → 2 H2O + TRX1 disulphide in the cytoplasm. hydrogen peroxide reductase (thioredoxin) (EC 1.11.1.15), encoded by PAPLA_00392 and PAPLA_04953.
- TRX1 disulphide [cytoplasm] ⇌ TRX1 disulphide [peroxisome]. oxidized thioredoxin transport, no gene assigned.
- ATP + TRX1 → dATP + H2O + TRX1 disulphide in the cytoplasm. ribonucleoside-triphosphate reductase (ATP), encoded by PAPLA_04953.
- dATP + H2O → dAMP + diphosphate + H+ in the cytoplasm. Inosine triphosphate pyrophosphatase (ITPase) (Inosine triphosphatase) (EC 3.6.1.9) (Hydroxylaminopurine sensitivity protein 1) (Non-canonical purine NTP pyrophosphatase) (Non-standard purine NTP pyrophosphatase) (Nucleoside-triphosphate diphosphatase) (Nucleoside-triphosphate pyrophosphatase) (NTPase), encoded by PAPLA_04480.
- ATP + dAMP ⇌ ADP + dADP in the cytoplasm. deoxyadenylate kinase, encoded by PAPLA_01917.
- dADP [cytoplasm] ⇌ dADP [nucleus]. dADP transport, no gene assigned.
- 0.00085212 dAMP + 0.0007907 dCMP + 0.00089366 dGMP + 0.00082897 dTMP → DNA in the cytoplasm. DNA pseudoreaction, no gene assigned.
- CTP + TRX1 → dCTP + H2O + TRX1 disulphide in the cytoplasm. ribonucleoside-triphosphate reductase (CTP), encoded by PAPLA_04953.
- GTP + TRX1 → dGTP + H2O + TRX1 disulphide in the cytoplasm. ribonucleoside-triphosphate reductase (GTP), encoded by PAPLA_04953.
- dGTP + H2O → dGMP + diphosphate + H+ in the cytoplasm. 2'-Deoxyguanosine 5'-triphosphate diphosphohydrolase (EC 3.6.1.19, 3.6.1.9), encoded by PAPLA_04480.
- UTP + TRX1 → dUTP + H2O + TRX1 disulphide in the cytoplasm. ribonucleoside-triphosphate reductase (UTP), encoded by PAPLA_04953.
- (S)-lactaldehyde + H2O + NAD → (S)-lactate + 2 H+ + NADH in the cytoplasm. lactaldehyde dehydrogenase, encoded by PAPLA_00107 or PAPLA_00155 or PAPLA_01753.
- (S)-lactate [cytoplasm] ⇌ (S)-lactate [mitochondrion]. L-lactate transport, encoded by PAPLA_01185 or PAPLA_05646.
- H+ [cytoplasm] + NADH [cytoplasm] + ubiquinone-6 [mitochondrion] → NAD [cytoplasm] + ubiquinol-6 [mitochondrion]. NADH dehydrogenase, cytosolic/mitochondrial (EC 1.6.5.9), encoded by PAPLA_00384 or PAPLA_05339.
- H+ + NADH + ubiquinone-6 → NAD + ubiquinol-6 in the mitochondrion. NADH:ubiquinone oxidoreductase (EC 1.6.5.9), encoded by PAPLA_05339.
- H2O + UDP → H+ + phosphate + UMP in the Golgi. nucleoside diphosphatase (EC 3.6.1.42), encoded by PAPLA_04031.
- GDP + H2O → GMP + H+ + phosphate in the Golgi. nucleoside-diphosphatase (GDP), Golgi (EC 3.6.1.42), encoded by PAPLA_04031.
- GDP-alpha-D-mannose [cytoplasm] + GMP [Golgi] → GDP-alpha-D-mannose [Golgi] + GMP [cytoplasm]. GDP-mannose antiport, encoded by PAPLA_00431 or PAPLA_05966.
- GDP-alpha-D-mannose [cytoplasm] ⇌ GDP-alpha-D-mannose [Golgi]. GDP-alpha-D-mannose transport, no gene assigned.
- 0.0092759 AMP + 0.0092414 CMP + 0.0092713 GMP + 0.0092658 UMP → RNA in the cytoplasm. RNA pseudoreaction, no gene assigned.
- ATP [cytoplasm] + H2O [cytoplasm] + taurocholic acid [cytoplasm] → ADP [cytoplasm] + H+ [cytoplasm] + phosphate [cytoplasm] + taurocholic acid [vacuole]. taurcholate via ABC system, encoded by PAPLA_00364 or PAPLA_01966 or PAPLA_05368.
- gamma-aminobutyrate [extracellular] + H+ [extracellular] → gamma-aminobutyrate [cytoplasm] + H+ [cytoplasm]. 4-aminobutyrate transport, encoded by PAPLA_01080 or PAPLA_01390 or PAPLA_01763 or PAPLA_01769 or PAPLA_02034 or PAPLA_02843 or PAPLA_02910 or PAPLA_04133 or PAPLA_04196 or PAPLA_04673 or PAPLA_04715 or PAPLA_05196 or PAPLA_05696.
- gamma-aminobutyrate [cytoplasm] ⇌ gamma-aminobutyrate [mitochondrion]. 4-aminobutyrate transport, no gene assigned.
- adenine [extracellular] + H+ [extracellular] → adenine [cytoplasm] + H+ [cytoplasm]. adenine transport, encoded by PAPLA_02058 or PAPLA_05347.
- adenine [cytoplasm] ⇌ adenine [mitochondrion]. adenine transport, no gene assigned.
- ADP [peroxisome] + ATP [cytoplasm] + H+ [peroxisome] → ADP [cytoplasm] + ATP [peroxisome] + H+ [cytoplasm]. ADP/ATP transporter, encoded by PAPLA_01271.
- allantoate [extracellular] → allantoate [cytoplasm]. allantoate uniport, encoded by PAPLA_04756.
- allantoin [extracellular] → allantoin [cytoplasm]. allantoin uniport, encoded by PAPLA_06030.
- ammonium [extracellular] ⇌ ammonium [cytoplasm]. ammonia transport, encoded by PAPLA_01254 or PAPLA_04402.
- AMP [peroxisome] + ATP [cytoplasm] + H+ [peroxisome] → AMP [cytoplasm] + ATP [peroxisome] + H+ [cytoplasm]. AMP/ATP transporter, encoded by PAPLA_01271.
- biotin [extracellular] + H+ [extracellular] → biotin [cytoplasm] + H+ [cytoplasm]. biotin uptake, encoded by PAPLA_04134 or PAPLA_04994.
- CoA [cytoplasm] → CoA [mitochondrion]. coenzyme A transport, encoded by PAPLA_01712.
- CMP [mitochondrion] + CTP [cytoplasm] + H+ [cytoplasm] → CMP [cytoplasm] + CTP [mitochondrion] + H+ [mitochondrion]. CTP transport, encoded by PAPLA_01214.
- CTP [mitochondrion] ⇌ CTP [mitochondrial membrane]. CTP transport, mitochondrion-mitochondrial membrane, no gene assigned.
- CTP + H+ + phosphatidate (1-16:0, 2-18:1) ⇌ diphosphate + CDP-diacylglycerol (1-16:0, 2-18:1) in the mitochondrial membrane. CDP-diacylglycerol synthase (1-16:0, 2-18:1), mitochondrial membrane, encoded by PAPLA_02551.
- CDP-diacylglycerol (1-16:0, 2-18:1) + phosphatidylglycerol (1-16:0, 2-18:1) → H+ + CMP + cardiolipin (1-16:0, 2-18:1, 3-16:0, 4-18:1) in the mitochondrial membrane. CL synthase (1-16:0, 2-18:1, 3-16:0, 4-18:1), mitochondrial membrane, encoded by PAPLA_03081.
- H2O + cardiolipin (1-16:0, 2-18:1, 3-16:0, 4-18:1) → H+ + palmitate + monolysocardiolipin (2-18:1, 3-16:0, 4-18:1) in the mitochondrial membrane. CL (1-16:0, 2-18:1, 3-16:0, 4-18:1) phospholipase (1-position), mitochondrial membrane, no gene assigned.
- palmitate [mitochondrial membrane] ⇌ palmitate [cytoplasm]. palmitate transport, mitochondrial membrane-cytoplasm, no gene assigned.
- palmitate [cytoplasm] ⇌ palmitate [peroxisome]. fatty acid transport, no gene assigned.
- ATP + CoA + palmitate → AMP + diphosphate + palmitoyl-CoA in the peroxisome. fatty-acid--CoA ligase (palmitate), peroxisome, encoded by PAPLA_01188 or PAPLA_04263.
- palmitate [extracellular] ⇌ palmitate [cytoplasm]. hexadecanoate (n-C16:0) transport, no gene assigned.
- palmitate [cytoplasm] ⇌ palmitate [endoplasmic reticulum membrane]. palmitate transport, cytoplasm-ER membrane, no gene assigned.
- CoA + ATP + palmitate → palmitoyl-CoA + AMP + diphosphate in the endoplasmic reticulum membrane. fatty-acid--CoA ligase (palmitate), endoplasmic reticulum membrane, encoded by PAPLA_01188 or PAPLA_04263.
- palmitoyl-CoA [cytoplasm] ⇌ palmitoyl-CoA [endoplasmic reticulum membrane]. palmitoyl-CoA transport, cytoplasm-ER membrane, no gene assigned.
- palmitoyl-CoA + dihydroxyacetone phosphate → CoA + acylglycerone phosphate (16:0) in the endoplasmic reticulum membrane. dihydroxyacetone phosphate acyltransferase (16:0), endoplasmic reticulum membrane, encoded by PAPLA_02784.
- H+ + NADPH + acylglycerone phosphate (16:0) → NADP(+) + 1-acyl-sn-glycerol 3-phosphate (16:0) in the endoplasmic reticulum membrane. acyl dhap reductase (16:0), endoplasmic reticulum membrane, no gene assigned.
- NADP(+) [cytoplasm] ⇌ NADP(+) [endoplasmic reticulum membrane]. NADP(+) transport, cytoplasm-ER membrane, no gene assigned.
- oleoyl-CoA + 1-acyl-sn-glycerol 3-phosphate (16:0) → CoA + phosphatidate (1-16:0, 2-18:1) in the endoplasmic reticulum membrane. 1-acyl-sn-glycerol-3-phosphate acyltransferase (1-16:0, 2-18:1), endoplasmic reticulum membrane, encoded by PAPLA_01612 or PAPLA_02926 or PAPLA_04498.
- H+ + phosphatidate (1-16:0, 2-18:1) + CTP ⇌ diphosphate + CDP-diacylglycerol (1-16:0, 2-18:1) in the endoplasmic reticulum membrane. CDP-diacylglycerol synthase (1-16:0, 2-18:1), endoplasmic reticulum membrane, encoded by PAPLA_02551.
- CDP-diacylglycerol (1-16:0, 2-18:1) + myo-inositol → H+ + CMP + 1-phosphatidyl-1D-myo-inositol (1-16:0, 2-18:1) in the endoplasmic reticulum membrane. PI synthase (1-16:0, 2-18:1), endoplasmic reticulum membrane, encoded by PAPLA_00854.
- 1-phosphatidyl-1D-myo-inositol (1-16:0, 2-18:1) [endoplasmic reticulum membrane] ⇌ 1-phosphatidyl-1D-myo-inositol (1-16:0, 2-18:1) [cytoplasm]. 1-phosphatidyl-1D-myo-inositol (1-16:0, 2-18:1) transport, ER membrane-cytoplasm, no gene assigned.
- 1-phosphatidyl-1D-myo-inositol (1-16:0, 2-18:1) [endoplasmic reticulum membrane] ⇌ 1-phosphatidyl-1D-myo-inositol (1-16:0, 2-18:1) [cell envelope]. 1-phosphatidyl-1D-myo-inositol (1-16:0, 2-18:1) transport, ER membrane-cell envelope, no gene assigned.
- ATP + 1-phosphatidyl-1D-myo-inositol (1-16:0, 2-18:1) → H+ + ADP + 1-phosphatidyl-1D-myo-inositol 4-phosphate (1-16:0, 2-18:1) in the cell envelope. phosphatidylinositol 4-kinase (1-16:0, 2-18:1), cell envelope, encoded by PAPLA_02367.
- ATP + 1-phosphatidyl-1D-myo-inositol 4-phosphate (1-16:0, 2-18:1) → H+ + ADP + 1-phosphatidyl-1D-myo-inositol 4,5-bisphosphate (1-16:0, 2-18:1) in the cell envelope. PI 4-P 5-kinase (1-16:0, 2-18:1), cell envelope, encoded by PAPLA_01574.
- 1-phosphatidyl-1D-myo-inositol 4,5-bisphosphate (1-16:0, 2-18:1) + H2O → 1-phosphatidyl-1D-myo-inositol 4-phosphate (1-16:0, 2-18:1) + phosphate in the cell envelope. PI 4,5-P2 phosphatase (1-16:0, 2-18:1), cell envelope, encoded by PAPLA_00633.
- 1-phosphatidyl-1D-myo-inositol 4-phosphate (1-16:0, 2-18:1) + H2O → 1-phosphatidyl-1D-myo-inositol (1-16:0, 2-18:1) + phosphate in the cell envelope. PI 4-P phosphatase (1-16:0, 2-18:1), cell envelope, encoded by PAPLA_00633.
- 1-phosphatidyl-1D-myo-inositol (1-16:0, 2-18:1) + H2O → 1-acylglycerophosphoinositol (16:0) + H+ + oleate in the cell envelope. PI phospholipase B (1-16:0, 2-18:1), cell envelope, encoded by PAPLA_05497.
- 1-acylglycerophosphoinositol (16:0) + H2O → sn-glycero-3-phosphoinositol + H+ + palmitate in the cell envelope. LPI phospholipase B (16:0), cell envelope, encoded by PAPLA_05497.
- palmitate [cell envelope] ⇌ palmitate [cytoplasm]. palmitate transport, cell envelope-cytoplasm, no gene assigned.
- palmitate [cytoplasm] ⇌ palmitate [lipid particle]. hexadecanoate (n-C16:0) transport, cytoplasm-lipid particle, no gene assigned.
- CoA + ATP + palmitate → diphosphate + AMP + palmitoyl-CoA in the lipid particle. fatty-acid--CoA ligase (palmitate), lipid particle, encoded by PAPLA_01188 or PAPLA_04263.
- palmitoyl-CoA [cytoplasm] ⇌ palmitoyl-CoA [lipid particle]. palmitoyl-CoA transport, cytoplasm-lipid particle, no gene assigned.
- dihydroxyacetone phosphate + palmitoyl-CoA → acylglycerone phosphate (16:0) + CoA in the lipid particle. dihydroxyacetone phosphate acyltransferase (16:0), lipid particle, no gene assigned.
- acylglycerone phosphate (16:0) + H+ + NADPH → 1-acyl-sn-glycerol 3-phosphate (16:0) + NADP(+) in the lipid particle. acyl dhap reductase (16:0), lipid particle, no gene assigned.
- oleoyl-CoA + 1-acyl-sn-glycerol 3-phosphate (16:0) → CoA + phosphatidate (1-16:0, 2-18:1) in the lipid particle. 1-acyl-sn-glycerol-3-phosphate acyltransferase (1-16:0, 2-18:1), lipid particle, encoded by PAPLA_01612 or PAPLA_02926 or PAPLA_04498.
- phosphatidate (1-16:0, 2-18:1) [endoplasmic reticulum membrane] ⇌ phosphatidate (1-16:0, 2-18:1) [lipid particle]. phosphatidate (1-16:0, 2-18:1) transport, ER membrane-lipid particle, no gene assigned.
- linoleoyl-CoA + 1-acyl-sn-glycerol 3-phosphate (16:0) → phosphatidate (1-16:0, 2-18:2) + CoA in the lipid particle. 1-acyl-sn-glycerol-3-phosphate acyltransferase (1-16:0, 2-18:2), lipid particle, encoded by PAPLA_01612 or PAPLA_02926 or PAPLA_04498.
- phosphatidate (1-16:0, 2-18:2) [endoplasmic reticulum membrane] ⇌ phosphatidate (1-16:0, 2-18:2) [lipid particle]. phosphatidate (1-16:0, 2-18:2) transport, ER membrane-lipid particle, no gene assigned.
- NADP(+) [cytoplasm] ⇌ NADP(+) [lipid particle]. NADP(+) transport, cytoplasm-lipid particle, no gene assigned.
- glycerol 3-phosphate + palmitoyl-CoA → CoA + 1-acyl-sn-glycerol 3-phosphate (16:0) in the lipid particle. glycerol-3-phosphate acyltransferase (16:0), lipid particle, no gene assigned.
- palmitate → 0.25743 fatty acid backbone + 0.25642 C16:0 chain in the cytoplasm. palmitate [cytoplasmcell envelope] SLIME rxn, no gene assigned.
- 0.0022434 1-phosphatidyl-1D-myo-inositol backbone [cytoplasm] + 0.028017 ergosterol [cytoplasm] + 0.051372 fatty acid backbone [cytoplasm] + 0.0035041 phosphatidylcholine backbone [cytoplasm] + 0.0027069 phosphatidylethanolamine backbone [cytoplasm] + 0.31359 triglyceride backbone [cytoplasm] + 0.0088807 phosphatidyl-L-serine backbone [endoplasmic reticulum membrane] + 0.021153 diglyceride backbone [cytoplasm] + 0.00040788 cardiolipin backbone [mitochondrial membrane] → lipid backbone [cytoplasm]. lipid backbone pseudoreaction, no gene assigned.
- lipid backbone + lipid chain → lipid in the cytoplasm. lipid pseudoreaction - merge, no gene assigned.
- 0.145143 C18:2 chain + 0.0992513 C16:0 chain + 0.021858 C18:0 chain + 0.116544 C18:1 chain → lipid chain in the cytoplasm. lipid chain pseudoreaction, no gene assigned.
- oleate [cell envelope] ⇌ oleate [cytoplasm]. oleate transport, cell envelope-cytoplasm, no gene assigned.
- oleate [extracellular] ⇌ oleate [cytoplasm]. octadecenoate (n-C18:1) transport, no gene assigned.
- oleate [cytoplasm] ⇌ oleate [peroxisome]. octadecenoate (n-C18:1) transport, cytoplasm-peroxisome, no gene assigned.
- ATP + CoA + oleate → AMP + diphosphate + oleoyl-CoA in the peroxisome. fatty-acid--CoA ligase (oleate), peroxisome, encoded by PAPLA_01188 or PAPLA_04263.
- oleate [cytoplasm] ⇌ oleate [endoplasmic reticulum membrane]. oleate transport, cytoplasm-ER membrane, no gene assigned.
- CoA + ATP + oleate → oleoyl-CoA + AMP + diphosphate in the endoplasmic reticulum membrane. fatty-acid--CoA ligase (oleate), endoplasmic reticulum membrane, encoded by PAPLA_01188 or PAPLA_04263.
- oleoyl-CoA + 1-acyl-sn-glycerol 3-phosphate (18:0) → CoA + phosphatidate (1-18:0, 2-18:1) in the endoplasmic reticulum membrane. 1-acyl-sn-glycerol-3-phosphate acyltransferase (1-18:0, 2-18:1), endoplasmic reticulum membrane, encoded by PAPLA_01612 or PAPLA_02926 or PAPLA_04498.
- H+ + phosphatidate (1-18:0, 2-18:1) + CTP ⇌ diphosphate + CDP-diacylglycerol (1-18:0, 2-18:1) in the endoplasmic reticulum membrane. CDP-diacylglycerol synthase (1-18:0, 2-18:1), endoplasmic reticulum membrane, encoded by PAPLA_02551.
- CDP-diacylglycerol (1-18:0, 2-18:1) + myo-inositol → H+ + CMP + 1-phosphatidyl-1D-myo-inositol (1-18:0, 2-18:1) in the endoplasmic reticulum membrane. PI synthase (1-18:0, 2-18:1), endoplasmic reticulum membrane, encoded by PAPLA_00854.
- 1-phosphatidyl-1D-myo-inositol (1-18:0, 2-18:1) [endoplasmic reticulum membrane] ⇌ 1-phosphatidyl-1D-myo-inositol (1-18:0, 2-18:1) [cytoplasm]. 1-phosphatidyl-1D-myo-inositol (1-18:0, 2-18:1) transport, ER membrane-cytoplasm, no gene assigned.
- 1-phosphatidyl-1D-myo-inositol (1-18:0, 2-18:1) [endoplasmic reticulum membrane] ⇌ 1-phosphatidyl-1D-myo-inositol (1-18:0, 2-18:1) [cell envelope]. 1-phosphatidyl-1D-myo-inositol (1-18:0, 2-18:1) transport, ER membrane-cell envelope, no gene assigned.
- ATP + 1-phosphatidyl-1D-myo-inositol (1-18:0, 2-18:1) → H+ + ADP + 1-phosphatidyl-1D-myo-inositol 4-phosphate (1-18:0, 2-18:1) in the cell envelope. phosphatidylinositol 4-kinase (1-18:0, 2-18:1), cell envelope, encoded by PAPLA_02367.
- ATP + 1-phosphatidyl-1D-myo-inositol 4-phosphate (1-18:0, 2-18:1) → H+ + ADP + 1-phosphatidyl-1D-myo-inositol 4,5-bisphosphate (1-18:0, 2-18:1) in the cell envelope. PI 4-P 5-kinase (1-18:0, 2-18:1), cell envelope, encoded by PAPLA_01574.
- 1-phosphatidyl-1D-myo-inositol 4,5-bisphosphate (1-18:0, 2-18:1) + H2O → 1-phosphatidyl-1D-myo-inositol 4-phosphate (1-18:0, 2-18:1) + phosphate in the cell envelope. PI 4,5-P2 phosphatase (1-18:0, 2-18:1), cell envelope, encoded by PAPLA_00633.
- 1-phosphatidyl-1D-myo-inositol 4-phosphate (1-18:0, 2-18:1) + H2O → 1-phosphatidyl-1D-myo-inositol (1-18:0, 2-18:1) + phosphate in the cell envelope. PI 4-P phosphatase (1-18:0, 2-18:1), cell envelope, encoded by PAPLA_00633.
- 1-phosphatidyl-1D-myo-inositol (1-18:0, 2-18:1) + H2O → 1-acylglycerophosphoinositol (18:0) + H+ + oleate in the cell envelope. PI phospholipase B (1-18:0, 2-18:1), cell envelope, encoded by PAPLA_05497.
- 1-acylglycerophosphoinositol (18:0) + H2O → sn-glycero-3-phosphoinositol + H+ + stearate in the cell envelope. LPI phospholipase B (18:0), cell envelope, encoded by PAPLA_05497.
- stearate [cell envelope] ⇌ stearate [cytoplasm]. stearate transport, cell envelope-cytoplasm, no gene assigned.
- stearate [cytoplasm] ⇌ stearate [peroxisome]. octadecanoate (n-C18:0) transport, no gene assigned.
- ATP + CoA + stearate → AMP + diphosphate + stearoyl-CoA in the peroxisome. fatty-acid--CoA ligase (stearate), peroxisome, encoded by PAPLA_01188 or PAPLA_04263.
- stearate [extracellular] ⇌ stearate [cytoplasm]. octadecanoate (n-C18:0) transport, no gene assigned.
- stearate [cytoplasm] ⇌ stearate [endoplasmic reticulum membrane]. stearate transport, cytoplasm-ER membrane, no gene assigned.
- CoA + ATP + stearate → stearoyl-CoA + AMP + diphosphate in the endoplasmic reticulum membrane. fatty-acid--CoA ligase (stearate), endoplasmic reticulum membrane, encoded by PAPLA_01188 or PAPLA_04263.
- stearoyl-CoA [cytoplasm] ⇌ stearoyl-CoA [endoplasmic reticulum membrane]. stearoyl-CoA transport, cytoplasm-ER membrane, no gene assigned.
- stearoyl-CoA + dihydroxyacetone phosphate → CoA + acylglycerone phosphate (18:0) in the endoplasmic reticulum membrane. dihydroxyacetone phosphate acyltransferase (18:0), endoplasmic reticulum membrane, encoded by PAPLA_02784.
- H+ + NADPH + acylglycerone phosphate (18:0) → NADP(+) + 1-acyl-sn-glycerol 3-phosphate (18:0) in the endoplasmic reticulum membrane. acyl dhap reductase (18:0), endoplasmic reticulum membrane, no gene assigned.
- linoleoyl-CoA + 1-acyl-sn-glycerol 3-phosphate (18:0) → phosphatidate (1-18:0, 2-18:2) + CoA in the endoplasmic reticulum membrane. 1-acyl-sn-glycerol-3-phosphate acyltransferase (1-18:0, 2-18:2), endoplasmic reticulum membrane, encoded by PAPLA_01612 or PAPLA_02926 or PAPLA_04498.
- phosphatidate (1-18:0, 2-18:2) + H+ + CTP ⇌ CDP-diacylglycerol (1-18:0, 2-18:2) + diphosphate in the endoplasmic reticulum membrane. CDP-diacylglycerol synthase (1-18:0, 2-18:2), endoplasmic reticulum membrane, encoded by PAPLA_02551.
- CDP-diacylglycerol (1-18:0, 2-18:2) + myo-inositol → 1-phosphatidyl-1D-myo-inositol (1-18:0, 2-18:2) + H+ + CMP in the endoplasmic reticulum membrane. PI synthase (1-18:0, 2-18:2), endoplasmic reticulum membrane, encoded by PAPLA_00854.
- 1-phosphatidyl-1D-myo-inositol (1-18:0, 2-18:2) [endoplasmic reticulum membrane] ⇌ 1-phosphatidyl-1D-myo-inositol (1-18:0, 2-18:2) [cytoplasm]. 1-phosphatidyl-1D-myo-inositol (1-18:0, 2-18:2) transport, ER membrane-cytoplasm, no gene assigned.
- 1-phosphatidyl-1D-myo-inositol (1-18:0, 2-18:2) [endoplasmic reticulum membrane] ⇌ 1-phosphatidyl-1D-myo-inositol (1-18:0, 2-18:2) [cell envelope]. 1-phosphatidyl-1D-myo-inositol (1-18:0, 2-18:2) transport, ER membrane-cell envelope, no gene assigned.
- 1-phosphatidyl-1D-myo-inositol (1-18:0, 2-18:2) + ATP → 1-phosphatidyl-1D-myo-inositol 4-phosphate (1-18:0, 2-18:2) + H+ + ADP in the cell envelope. phosphatidylinositol 4-kinase (1-18:0, 2-18:2), cell envelope, encoded by PAPLA_02367.
- 1-phosphatidyl-1D-myo-inositol 4-phosphate (1-18:0, 2-18:2) + ATP → 1-phosphatidyl-1D-myo-inositol 4,5-bisphosphate (1-18:0, 2-18:2) + H+ + ADP in the cell envelope. PI 4-P 5-kinase (1-18:0, 2-18:2), cell envelope, encoded by PAPLA_01574.
- 1-phosphatidyl-1D-myo-inositol 4,5-bisphosphate (1-18:0, 2-18:2) + H2O → 1-phosphatidyl-1D-myo-inositol 4-phosphate (1-18:0, 2-18:2) + phosphate in the cell envelope. PI 4,5-P2 phosphatase (1-18:0, 2-18:2), cell envelope, encoded by PAPLA_00633.
- 1-phosphatidyl-1D-myo-inositol 4-phosphate (1-18:0, 2-18:2) + H2O → 1-phosphatidyl-1D-myo-inositol (1-18:0, 2-18:2) + phosphate in the cell envelope. PI 4-P phosphatase (1-18:0, 2-18:2), cell envelope, encoded by PAPLA_00633.
- 1-phosphatidyl-1D-myo-inositol (1-18:0, 2-18:2) + H2O → linoleate + 1-acylglycerophosphoinositol (18:0) + H+ in the cell envelope. PI phospholipase B (1-18:0, 2-18:2), cell envelope, encoded by PAPLA_05497.
- 1-phosphatidyl-1D-myo-inositol 4-phosphate (1-18:0, 2-18:2) [cell envelope] ⇌ 1-phosphatidyl-1D-myo-inositol 4-phosphate (1-18:0, 2-18:2) [cytoplasm]. 1-phosphatidyl-1D-myo-inositol 4-phosphate (1-18:0, 2-18:2) transport, cell envelope-cytoplasm, no gene assigned.
- 1-phosphatidyl-1D-myo-inositol 4-phosphate (1-18:0, 2-18:2) [cell envelope] ⇌ 1-phosphatidyl-1D-myo-inositol 4-phosphate (1-18:0, 2-18:2) [endoplasmic reticulum membrane]. 1-phosphatidyl-1D-myo-inositol 4-phosphate (1-18:0, 2-18:2) transport, cell envelope-endoplasmic reticulum membrane, no gene assigned.
- 1-phosphatidyl-1D-myo-inositol 4-phosphate (1-18:0, 2-18:2) + H2O → 1-phosphatidyl-1D-myo-inositol (1-18:0, 2-18:2) + phosphate in the endoplasmic reticulum membrane. PI 4-P phosphatase (1-18:0, 2-18:2), endoplasmic reticulum membrane, encoded by PAPLA_00633 or PAPLA_05592.
- 1-phosphatidyl-1D-myo-inositol (1-18:0, 2-18:2) [endoplasmic reticulum membrane] ⇌ 1-phosphatidyl-1D-myo-inositol (1-18:0, 2-18:2) [Golgi membrane]. 1-phosphatidyl-1D-myo-inositol (1-18:0, 2-18:2) transport, ER membrane-Golgi membrane, no gene assigned.